Kinetic measurements of one enzymatic reaction
Baliospermum montanum: (S)-hydroxynitrile lyase (EC 4.1.2.47), bmhnl (D1MX73). Source: S-selective hydroxynitrile lyase from a plant Baliospermum montanum: molecular characterization of recombinant enzyme (PMID 21352863).
  - forward direction; tissue leaf; rate law Michaelis-Menten; recombinant; pH 4, 25 °C; Km(Benzaldehyde) 0.0055 M, kcat/Km(Benzaldehyde) 4800 M^-1 s^-1, kcat 26.6 s^-1, Vmax 0.0009033 mol s^-1 g^-1
Hevea brasiliensis: (S)-hydroxynitrile lyase (EC 4.1.2.47), HNL (P52704). Source: Kinetic studies on the enzyme (S)-hydroxynitrile lyase from hevea brasiliensis using initial rate methods and progress curve analysis (PMID 10099509).
  - forward direction; rate law Ordered Bi Uni; recombinant; pH 5, 25 °C; Ki(Cyanide) 0.15 ± 0.014 M, Km(Benzaldehyde) 0.0052 ± 0.0003 M, Vmax 0.1183 ± 0.0008333 mol s^-1 g^-1, Km((S)-Mandelonitrile) 0.0031 ± 0.0001 M, concentration(unknown compound) 0.00074 mg/ml, concentration(Benzaldehyde) 5e-05 to 0.006 M, Ki(Benzaldehyde) 0.00118 ± 2e-05 M, Vmax 0.0022 ± 3.333e-05 mol s^-1 g^-1, kcat 3436 ± 24 s^-1, concentration(Cyanide) 0.003 to 0.2 M, Ki((S)-Mandelonitrile) 0.0033 ± 0.0002 M, Keq 0.0032 ± 0.0002 M
  - forward direction; rate law Second-order mass action; recombinant; pH 5, 25 °C; concentration(Cyanide) 0.005 to 0.05 M, rate const. 2122 ± 2 s^-1, Km(Benzaldehyde) 0.00451 ± 1e-05 M, concentration(Benzaldehyde) 0.0005 to 0.003 M, Vmax 0.0731 ± 5e-05 mol s^-1 g^-1, rate const. 7910 ± 10 M^-1 s^-1, Km(Cyanide) 0.2948 ± 0.0005 M, concentration(unknown compound) 0.00074 mg/ml, rate const. 4.708e+05 ± 100 M^-1 s^-1

Reaction: Benzaldehyde + Cyanide <-> (S)-Mandelonitrile (SABIO-RK)